OR2T35 (olfactory receptor, family 2, subfamily T, member 35)
Signalling relations curated in SPIKE. Organism: Homo sapiens.

Member of: Olfactory receptors-F2 (family)